iECP_1309: Biomass and maintenance functions
Organism: Escherichia coli 536
4 reactions and 1 gene.

reaction | equation | compartment | EC | gene rule | PMID
E. coli biomass objective function (iJO1366) - WT - with 53.95 GAM estimate | 0.000223 10-Formyltetrahydrofolate [cytosol] + 0.000223 2-Demethylmenaquinol 8 [cytosol] + 2.5e-05 [2Fe-2S] iron-sulfur cluster [cytosol] + 0.000248 [4Fe-4S] iron-sulfur cluster [cytosol] + 0.000223 5-Methyltetrahydrofolate [cytosol] + 0.000279 Acetyl-CoA [cytosol] + 0.000223 Adenosylcobalamin [cytosol] + 0.499149 L-Alanine [cytosol] + 0.000223 S-Adenosyl-L-methionine [cytosol] + 0.28742 L-Arginine [cytosol] + 0.234232 L-Asparagine [cytosol] + 0.234232 L-Aspartate [cytosol] + 54.12 ATP [cytosol] + 0.000116 Bis-molybdopterin guanine dinucleotide [cytosol] + 2e-06 Biotin [cytosol] + 0.004952 Calcium [cytosol] + 0.000223 Chorismate [cytosol] + 0.004952 Chloride [cytosol] + 0.002944 Cardiolipin (tetrahexadecanoyl, n-C16:0) [periplasm] + 0.00229 Cardiolipin (tetrahexadec-9-enoyl, n-C16:1) [periplasm] + 0.00118 Cardiolipin (tetraoctadec-11-enoyl, n-C18:1) [periplasm] + 0.000168 Coenzyme A [cytosol] + 2.4e-05 Co2+ [cytosol] + 0.008151 Core oligosaccharide lipid A [extracellular space] + 0.129799 CTP [cytosol] + 0.000674 Copper [cytosol] + 0.088988 L-Cysteine [cytosol] + 0.024805 DATP [cytosol] + 0.025612 DCTP [cytosol] + 0.025612 DGTP [cytosol] + 0.024805 DTTP [cytosol] + 0.000223 Enterochelin [cytosol] + 0.000223 Flavin adenine dinucleotide oxidized [cytosol] + 0.006388 Fe2+ [cytosol] + 0.007428 Iron (Fe3+) [cytosol] + 0.255712 L-Glutamine [cytosol] + 0.255712 L-Glutamate [cytosol] + 0.595297 Glycine [cytosol] + 0.154187 Glycogen [cytosol] + 0.000223 Reduced glutathione [cytosol] + 0.209121 GTP [cytosol] + 48.7529 H2O [cytosol] + 0.000223 Heme O [cytosol] + 0.092056 L-Histidine [cytosol] + 0.282306 L-Isoleucine [cytosol] + 0.18569 Potassium [cytosol] + 0.437778 L-Leucine [cytosol] + 3e-06 Lipoate (protein bound) [cytosol] + 0.333448 L-Lysine [cytosol] + 3.1e-05 Malonyl CoA [cytosol] + 0.149336 L-Methionine [cytosol] + 0.008253 Magnesium [cytosol] + 0.000223 5,10-Methylenetetrahydrofolate [cytosol] + 0.000658 Manganese [cytosol] + 7e-06 Molybdate [cytosol] + 7e-06 Molybdopterin cytosine dinucleotide [cytosol] + 7e-06 Molybdopterin guanine dinucleotide [cytosol] + 0.000223 Menaquinol 8 [cytosol] + 0.001345 Two linked disacharide tripeptide murein units (uncrosslinked, middle of chain) [periplasm] + 0.000605 Two disacharide linked murein units, tripeptide crosslinked tetrapeptide (A2pm->D-ala) (middle of chain) [periplasm] + 0.005381 Two linked disacharide tetrapeptide murein units (uncrosslinked, middle of chain) [periplasm] + 0.005448 Two disacharide linked murein units, tetrapeptide corsslinked tetrapeptide (A2pm->D-ala) (middle of chain) [periplasm] + 0.000673 Three disacharide linked murein units (tetrapeptide crosslinked tetrapeptide (A2pm->D-ala) & tetrapeptide corsslinked tetrapeptide (A2pm->D-ala)) (middle of chain) [periplasm] + 0.001787 Nicotinamide adenine dinucleotide [cytosol] + 4.5e-05 Nicotinamide adenine dinucleotide - reduced [cytosol] + 0.000112 Nicotinamide adenine dinucleotide phosphate [cytosol] + 0.000335 Nicotinamide adenine dinucleotide phosphate - reduced [cytosol] + 0.012379 Ammonium [cytosol] + 0.000307 Nickel [cytosol] + 0.012366 Phosphatidylethanolamine (dihexadecanoyl, n-C16:0) [cytosol] + 0.031798 Phosphatidylethanolamine (dihexadecanoyl, n-C16:0) [periplasm] + 0.009618 Phosphatidylethanolamine (dihexadec-9enoyl, n-C16:1) [cytosol] + 0.024732 Phosphatidylethanolamine (dihexadec-9enoyl, n-C16:1) [periplasm] + 0.004957 Phosphatidylethanolamine (dioctadec-11-enoyl, n-C18:1) [cytosol] + 0.012747 Phosphatidylethanolamine (dioctadec-11-enoyl, n-C18:1) [periplasm] + 0.005707 Phosphatidylglycerol (dihexadecanoyl, n-C16:0) [cytosol] + 0.004892 Phosphatidylglycerol (dihexadecanoyl, n-C16:0) [periplasm] + 0.004439 Phosphatidylglycerol (dihexadec-9-enoyl, n-C16:1) [cytosol] + 0.003805 Phosphatidylglycerol (dihexadec-9-enoyl, n-C16:1) [periplasm] + 0.002288 Phosphatidylglycerol (dioctadec-11-enoyl, n-C18:1) [cytosol] + 0.001961 Phosphatidylglycerol (dioctadec-11-enoyl, n-C18:1) [periplasm] + 0.180021 L-Phenylalanine [cytosol] + 0.000223 Protoheme [cytosol] + 0.214798 L-Proline [cytosol] + 0.03327 Putrescine [cytosol] + 0.000223 Pyridoxal 5'-phosphate [cytosol] + 0.000223 Ubiquinol-8 [cytosol] + 0.000223 Riboflavin [cytosol] + 0.209684 L-Serine [cytosol] + 0.000223 Siroheme [cytosol] + 0.004126 Sulfate [cytosol] + 0.006744 Spermidine [cytosol] + 9.8e-05 Succinyl-CoA [cytosol] + 0.000223 5,6,7,8-Tetrahydrofolate [cytosol] + 0.000223 Thiamine diphosphate [cytosol] + 0.246506 L-Threonine [cytosol] + 0.055234 L-Tryptophan [cytosol] + 0.133993 L-Tyrosine [cytosol] + 5.5e-05 Undecaprenyl diphosphate [cytosol] + 0.140101 UTP [cytosol] + 0.411184 L-Valine [cytosol] + 0.000324 Zinc [cytosol] -> 53.95 ADP [cytosol] + 53.95 H+ [cytosol] + 53.9459 Phosphate [cytosol] + 0.749831 Diphosphate [cytosol] | several | - | - | -
E. coli biomass objective function (iJO1366) - core - with 53.95 GAM estimate | 0.000223 10-Formyltetrahydrofolate [cytosol] + 2.6e-05 [2Fe-2S] iron-sulfur cluster [cytosol] + 0.000223 2-Octaprenyl-6-hydroxyphenol [cytosol] + 0.00026 [4Fe-4S] iron-sulfur cluster [cytosol] + 0.513689 L-Alanine [cytosol] + 0.000223 S-Adenosyl-L-methionine [cytosol] + 0.295792 L-Arginine [cytosol] + 0.241055 L-Asparagine [cytosol] + 0.241055 L-Aspartate [cytosol] + 54.1248 ATP [cytosol] + 0.000122 Bis-molybdopterin guanine dinucleotide [cytosol] + 2e-06 Biotin [cytosol] + 0.005205 Calcium [cytosol] + 0.005205 Chloride [cytosol] + 0.000576 Coenzyme A [cytosol] + 2.5e-05 Co2+ [cytosol] + 0.133508 CTP [cytosol] + 0.000709 Copper [cytosol] + 0.09158 L-Cysteine [cytosol] + 0.026166 DATP [cytosol] + 0.027017 DCTP [cytosol] + 0.027017 DGTP [cytosol] + 0.026166 DTTP [cytosol] + 0.000223 Flavin adenine dinucleotide oxidized [cytosol] + 0.006715 Fe2+ [cytosol] + 0.007808 Iron (Fe3+) [cytosol] + 0.26316 L-Glutamine [cytosol] + 0.26316 L-Glutamate [cytosol] + 0.612638 Glycine [cytosol] + 0.215096 GTP [cytosol] + 48.6015 H2O [cytosol] + 0.094738 L-Histidine [cytosol] + 0.290529 L-Isoleucine [cytosol] + 0.195193 Potassium [cytosol] + 0.019456 KDO(2)-lipid IV(A) [extracellular space] + 0.450531 L-Leucine [cytosol] + 0.343161 L-Lysine [cytosol] + 0.153686 L-Methionine [cytosol] + 0.008675 Magnesium [cytosol] + 0.000223 5,10-Methylenetetrahydrofolate [cytosol] + 0.000691 Manganese [cytosol] + 7e-06 Molybdate [cytosol] + 0.013894 Two disacharide linked murein units, pentapeptide crosslinked tetrapeptide (A2pm->D-ala) (middle of chain) [periplasm] + 0.001831 Nicotinamide adenine dinucleotide [cytosol] + 0.000447 Nicotinamide adenine dinucleotide phosphate [cytosol] + 0.013013 Ammonium [cytosol] + 0.000323 Nickel [cytosol] + 0.017868 Phosphatidylethanolamine (dihexadecanoyl, n-C16:0) [cytosol] + 0.045946 Phosphatidylethanolamine (dihexadecanoyl, n-C16:0) [periplasm] + 0.054154 Phosphatidylethanolamine (dihexadec-9enoyl, n-C16:1) [cytosol] + 0.02106 Phosphatidylethanolamine (dihexadec-9enoyl, n-C16:1) [periplasm] + 0.185265 L-Phenylalanine [cytosol] + 0.000223 Protoheme [cytosol] + 0.221055 L-Proline [cytosol] + 0.000223 Pyridoxal 5'-phosphate [cytosol] + 0.000223 Riboflavin [cytosol] + 0.215792 L-Serine [cytosol] + 0.000223 Siroheme [cytosol] + 0.004338 Sulfate [cytosol] + 0.000223 5,6,7,8-Tetrahydrofolate [cytosol] + 0.000223 Thiamine diphosphate [cytosol] + 0.253687 L-Threonine [cytosol] + 0.056843 L-Tryptophan [cytosol] + 0.137896 L-Tyrosine [cytosol] + 5.5e-05 Undecaprenyl diphosphate [cytosol] + 0.144104 UTP [cytosol] + 0.423162 L-Valine [cytosol] + 0.000341 Zinc [cytosol] -> 53.95 ADP [cytosol] + 53.95 H+ [cytosol] + 53.9457 Phosphate [cytosol] + 0.773903 Diphosphate [cytosol] | several | - | - | -
ATP maintenance requirement | ATP + H2O -> ADP + H+ + Phosphate | cytosol | 3.6.1.5, 3.6.3.34, 3.6.3.20, 3.6.3.53, 3.6.3.8, 3.6.3.32, 3.6.4.12, 3.6.3.48, 3.6.3.40, 3.6.3.9, 3.6.3.23, 3.6.3.22, 3.6.3.54, 3.6.3.1, 3.6.1.8, 3.6.3.29, 3.6.3.17, 3.6.3.50, 3.6.3.39, 3.6.3.19, 3.6.3.4, 3.6.3.35, 3.6.3.16, 3.6.4.4, 3.6.3.37, 3.6.4.8, 3.6.3.31, 3.6.3.6, 3.6.4.5, 3.6.3.52, 3.6.3.2, 3.6.3.14, 3.6.3.51, 3.6.3.25, 3.6.3.38, 3.6.3.33, 3.6.3.43, 3.6.4.10, 3.6.4.13, 3.6.3.3, 3.6.3.10, 3.6.3.24, 3.6.3.44, 3.6.3.15, 3.6.3.5, 3.6.1.3, 3.6.1.15, 3.6.4.2, 3.6.4.3, 3.6.3.42, 3.6.3.11, 3.6.3.28, 3.6.3.30, 3.6.4.1, 3.6.4.11, 3.6.3.47, 3.6.4.6, 3.6.3.36, 3.6.3.21, 3.6.3.12, 3.6.3.18, 3.6.3.26, 3.6.3.27, 3.6.3.7, 3.6.4.9, 3.6.4.7, 3.6.3.46, 3.6.3.41, 3.6.3.49 | - | -
Nucleoside-triphosphatase (ATP) | ATP + H2O -> ADP + H+ + Phosphate | cytosol | 3.6.1.5, 3.6.3.34, 3.6.3.20, 3.6.3.53, 3.6.3.8, 3.6.3.32, 3.6.4.12, 3.6.3.48, 3.6.3.40, 3.6.3.9, 3.6.3.23, 3.6.3.22, 3.6.3.54, 3.6.3.1, 3.6.1.8, 3.6.3.29, 3.6.3.17, 3.6.3.50, 3.6.3.39, 3.6.3.19, 3.6.3.4, 3.6.3.35, 3.6.3.16, 3.6.4.4, 3.6.3.37, 3.6.4.8, 3.6.3.31, 3.6.3.6, 3.6.4.5, 3.6.3.52, 3.6.3.2, 3.6.3.14, 3.6.3.51, 3.6.3.25, 3.6.3.38, 3.6.3.33, 3.6.3.43, 3.6.4.10, 3.6.4.13, 3.6.3.3, 3.6.3.10, 3.6.3.24, 3.6.3.44, 3.6.3.15, 3.6.3.5, 3.6.1.3, 3.6.1.15, 3.6.4.2, 3.6.4.3, 3.6.3.42, 3.6.3.11, 3.6.3.28, 3.6.3.30, 3.6.4.1, 3.6.4.11, 3.6.3.47, 3.6.4.6, 3.6.3.36, 3.6.3.21, 3.6.3.12, 3.6.3.18, 3.6.3.26, 3.6.3.27, 3.6.3.7, 3.6.4.9, 3.6.4.7, 3.6.3.46, 3.6.3.41, 3.6.3.49 | ECP_4405 | -